Dolichyl pyrophosphate Man9GlcNAc2 alpha-1,3-glucosyltransferase (ALG6, UniProt Q12001)

Organism: Saccharomyces cerevisiae S288C
EC: 2.4.1.267

Reactions catalysed:
(Mannosyl)9-(N-acetylglucosaminyl)2-diphosphodolichol + Dolichyl b-D-glucosyl phosphate => Glucosyl-(mannosyl)9-(N-acetylglucosaminyl)2-diphosphodolichol + Dolichol phosphate + Hydrogen Ion

Function:
Adds the first glucose residue to the lipid-linked oligosaccharide precursor for N-linked glycosylation. Transfers glucose from dolichyl phosphate glucose (Dol-P-Glc) onto the lipid-linked oligosaccharide Man(9)GlcNAc(2)-PP-Dol.